The Peroxiredoxin Heme-binding Protein, Tpx1 (Tpx1) Family (TC 8.A.147)
============================================================

Transporter Classification Database family. Class 8: Accessory Factors Involved in Transport; subclass 8.A: Auxiliary transport proteins. 3 transport systems.

8.A.147.1.1  Tpx1 is a peroxiredoxin that binds hemin and regulates the heme-iron/siderophore-iron transporter 3, Str3 (TC# 2.A.1.16.9). Tpx1 (Q74887; 192 aas and 0 - 2 possible TMSs), is a high affinity binding partner of Str3 (Normant et al. 2020).
  Example: Str3 of Schizosaccharomyces pombe (Fission yeast)
  Substrates: hemin
  Protein: tpx1 (O74887) - Peroxiredoxin tpx1 - Schizosaccharomyces pombe (strain 972 / ATCC 24843) (Fission yeast) - 1 TMS - Cytoplasm

8.A.147.1.2  Peroxiredoxin of 180 aas and 0 - 2 TMSs.
  Example: Peroxiredoxin of Bacillus subtilis
  Substrates: hemin
  Protein: WP_019258276.1 - peroxiredoxin - Bacillus subtilis

8.A.147.1.3  Peroxiredoxin 6 (Prdx6), of 224 aas and 0 TMSs, is a multifunctional eukaryotic antioxidant enzyme. Mammalian Prdx6 possesses peroxidase activity against a wide range of organic and inorganic hydroperoxides as well as phospholipase A2 (aiPLA2) activity, which plays an important role in the reduction of oxidized phospholipids and cell membrane remodeling (Chen et al. 2000). Exogenous Prdx6 is able to penetrate inside the cell via its phospholipase activity (Sharapov et al. 2022).
  Example: Prdx6 of Homo sapiens
  Substrates: phospholipid, peroxides
  Protein: PRDX6 (P30041) - Peroxiredoxin-6 - Homo sapiens (Human) - Cytoplasm